SynGO synapse annotation of Erc2
Organism: Mus musculus
Type: Gene Ontology causal activity model
Rationale: Wong et.al. use STED microscopy to demonstrate that ELKS2 is present at the active zone. An ELKS2-specific antibody resulted in signal overlapping with Bassoon, an established active zone marker. The antibody is characterized with knockout controls in Held et.al.. Experimental description: Primary mouse hippocampal cultures were generated from newborns as previously described (20), and all analyses were performed at DIV 14-17.

Annotated activities:
1. activity of Erc2 [cell-based assay, immunodetection assay, super-resolution microscopy: PMID 29439199]
   occurs in: presynaptic active zone cytoplasmic component (part of glutamatergic synapse (part of hippocampal formation)) [PMID 29439199]

Gene products: Erc2